Untargeted metabolomics analysis of Ralstonia eutropha during plant oil cultivations reveals the presence of a fucose salvage pathway
Untargeted metabolomics analysis of Ralstonia eutropha during plant oil cultivations reveals the presence of a fucose salvage pathway. Björn Gutschmann, et al. Sci Rep. 2021;11:14267. PMC8275744, F3

Metabolites identified in the PHA synthesis pathway during batch cultivations of R. eutropha H16 and R. eutropha Re2058/pCB113 with nitrogen limitation occurring after 24 h and 30 h, respectively. Identified metabolites are highlighted by green boxes, whereas not identified metabolites are surrounded by red boxes. Enzymes involved in PHA synthesis are indicated at the respective reaction steps (Re = Ralstonia eutropha, Pa = Pseudomonas aeruginosa, Ra = Rhodococcus aetherivorans). The asterisk indicates that R/S- forms were not differentiated. Concentration profiles are shown as boxplot diagrams (n = 3) showing the median (solid line), the standard error (box), the mean value (yellow square) and the minimum and maximum values (whiskers). Different colors are indicating different sample time points.
